CCL3L1 (Homo sapiens): relations recorded in Comparative Toxicogenomics Database

CCL3L1 is affected by 1,4-phenylenediamine [PMID 20713136]; Delta(9)-tetrahydrocannabinol [PMID 26504004]; Resveratrol [PMID 23557933]; Selenium [PMID 17293063]; Zinc deficiency [PMID 22171008]; aflatoxin B1 [PMID 27153756]; bathocuproine disulfonic acid [PMID 15477007]; beta-naphthoflavone [PMID 32858204]; doxorubicin [PMID 30031762]; eugenol [PMID 20713136]; ionomycin [PMID 15477007]; methotrexate [PMID 17400583]; nickel sulfate [PMID 16780908, 19732821, 20713136]; phorbol 13-acetate 12-myristate [PMID 15477007]; pioglitazone [PMID 30031879]; pyrrolidine dithiocarbamate [PMID 15477007].